Automatic matches of the figure's words to Homo sapiens gene names (unchecked): MTG1, GCH1, ACE, NOS3, ENO4, ANGPT2, VPS51, AGTR1

Caption: has two components: a and b. a Shows the molecular pathway for nitric oxide (NO) synthesis and shows that genetic variants in GCH1 and eNOS lead to adverse outcomes after stroke. ✢ placed to clarify that the GCH1 variant led to death after IS but was not associated with a functional outcome metric. b Shows pathway for angiotensin II type 1 receptor (AT1R) agonism which is augmented by an angiotensin converting enzyme (ACE) polymorphism and leads to worse poststroke recovery
Paper: Genetics of ischemic stroke functional outcome. Troy P. Carnwath, et al. J Neurol. 2024 Mar 19;271(5). PMC11055934, F2
Pathway figure: has two components: a and b
